RafR regulon
Yersinia pestis KIM, RegPrecise 3

Biological process: Raffinose utilization
Effector: Raffinose
Regulator family: LacI
Regulator locus tag: y2579
Regulog: RafR - Enterobacteriales
Regulator type: Transcription factor
Regulation mode: repressor
Size: 1 genes in 1 operons
Method: comparative genomics reconstruction; positions are relative to the first gene's start codon

Regulated operons:
- rafR. Sites: GATCCGAAACGTTTCGGATT at -214 (score 6.7); AAATCTAAACGTTTCGGATG at -193 (score 6.3). Genes: rafR (y2579): Transcriptional regulator for raffinose and alpha-galactoside utilization, LacI family.
